MNXR101344: Dicarboxylate/tricarboxylate carrier (mal:icit), mitochondrial

Reaction: (S)-malate (MNXM1107192) [side 1] + isocitrate(3-) (MNXM89661) [side 2] = (S)-malate (MNXM1107192) [side 2] + isocitrate(3-) (MNXM89661) [side 1]
Mass and charge balanced. Transport between compartments.

The same reaction in each source database:
- BiGG MALICITtm (Dicarboxylate/tricarboxylate carrier (mal:icit), mitochondrial): Isocitrate [cytosol] + L-Malate [mitochondrion] = L-Malate [cytosol] + Isocitrate [mitochondrion]
- ModelSEED rxn34509 (Dicarboxylate/tricarboxylate carrier (mal:icit), mitochondrial; Dicarboxylate/tricarboxylate carrier (mal:icit); R_MALICITtm): L-Malate [inside] + Isocitrate [outside] = L-Malate [outside] + Isocitrate [inside]
- VMH r0913: Isocitrate [mitochondrion] + L-malate [cytosol] => L-malate [mitochondrion] + Isocitrate [cytosol]
